Relations between molecules in a Homo sapiens pathway from PathBank.
These relations were computed from reaction records, so a cited paper may support only one of the underlying steps.

- IMPA1 catalyses a step that precedes the step catalysed by MIOX [PMID 1377913, 2906139, 9322233, 15504367, 17068342, 18364358].
- INPP1 catalyses a step that precedes the step catalysed by IMPA1 [PMID 1377913, 2906139, 8390685, 9322233, 17068342]; INPP4A [PMID 7608176, 8132601, 8390685, 9295334].
- INPP5J catalyses a step that precedes the step catalysed by INPP1 [PMID 1718960, 7721860, 7761412, 8006039, 8390685, 8723348 and 7 more]; ITPK1 [PMID 1718960, 7721860, 7761412, 8662638, 8723348, 8769125 and 8 more].
- IPMK catalyses a step that precedes the step catalysed by IPPK [PMID 12027805, 12084730, 12223481, 16293229, 17702752, 17705785]; ITPK1 [PMID 12223481, 16293229]; PIK3CA.
- ITPK1 catalyses a step that precedes the step catalysed by INPP5J [PMID 10593988]; IPMK [PMID 11042108, 11226235, 12223481]; MINPP1 [PMID 7832765, 9923613, 11042108].
- ITPKA catalyses a step that precedes the step catalysed by INPP5J [PMID 1718960, 7721860, 7761412, 8723348, 8769125, 9374536 and 7 more]; IPMK [PMID 9374536]; MINPP1.
- MINPP1 catalyses a step that precedes the step catalysed by INPP5J [PMID 7832765, 9923613, 10593988]; ITPK1 [PMID 7832765]; ITPKA [PMID 7832765, 9374536]; PLCD3.
- PI4KA catalyses a step that precedes the step catalysed by FIG4, PIKFYVE, VAC14.
- water is consumed under control of MINPP1.
- ATP is consumed under control of IPMK.
- 1D-myo-inositol 1,4,5,6-tetrakisphosphate is consumed under control of IPMK [PMID 12027805, 16293229].
- myo-inositol 1,3,4,5,6-pentakisphosphate is consumed under control of IPPK [PMID 12084730]; ITPK1.
- 1D-myo-inositol 1,4,5-trisphosphate is consumed under control of IPMK, ITPKA, PLCD3.
- 1-phosphatidyl-1D-myo-inositol 3,4,5-trisphosphate is consumed under control of PIK3CA [PMID 15653324, 15734146, 16307172, 17373657, 17641274, 18226095 and 1 more].
- 1-phosphatidyl-1D-myo-inositol is consumed under control of AMBRA1, BECN1, PI4KA, PIK3C3, PIK3R4.
- ADP is consumed under control of ITPK1, PIK3CA.
- 1D-myo-inositol 1,3,4,5-tetrakisphosphate is consumed under control of INPP5J, MINPP1.
- myo-inositol is consumed under control of MIOX [PMID 15504367, 18364358].
- 1-phosphatidyl-1D-myo-inositol 4-phosphate is consumed under control of FIG4, PIKFYVE, VAC14.
- 1D-myo-inositol 1,4-bisphosphate is consumed under control of INPP1 [PMID 8390685].
- Each of 1D-myo-inositol 3-phosphate, 1D-myo-inositol 4-phosphate is consumed under control of IMPA1 [PMID 17068342].
- 1D-myo-inositol 1,3,4-trisphosphate is consumed under control of ITPK1.
- 1-phosphatidyl-1D-myo-inositol 4,5-bisphosphate is consumed under control of PIK3CA [PMID 2174051, 7624799, 7713498, 8246984, 9113989, 10508235 and 13 more]; PTPMT1.
- 1D-myo-inositol 3,4-bisphosphate is consumed under control of INPP4A [PMID 7608176, 9295334].
- D-glucopyranose 6-phosphate is consumed under control of ISYNA1 [PMID 15024000].
- water is used to produce 1D-myo-inositol 1,4,5-trisphosphate, phosphate(3-).
- Each of ATP, 1D-myo-inositol 1,4,5,6-tetrakisphosphate is used to produce ADP, myo-inositol 1,3,4,5,6-pentakisphosphate.
- myo-inositol 1,3,4,6-tetrakisphosphate is used to produce 1D-myo-inositol 3,4-bisphosphate.
- myo-inositol 1,3,4,5,6-pentakisphosphate is used to produce 1D-myo-inositol 3,4,5,6-tetrakisphosphate, ATP, myo-inositol hexakisphosphate.
- 1D-myo-inositol 1,4,5-trisphosphate is used to produce 1,2-diacyl-sn-glycerol, 1-phosphatidyl-1D-myo-inositol 4,5-bisphosphate, 1D-myo-inositol 1,3,4,5-tetrakisphosphate, 1D-myo-inositol 1,4,5,6-tetrakisphosphate.
- 1-phosphatidyl-1D-myo-inositol 3,4,5-trisphosphate is used to produce ATP; 1-phosphatidyl-1D-myo-inositol 4,5-bisphosphate [PMID 15653324, 15734146, 16307172, 16899554, 17364197, 17373657 and 6 more].
- 1-phosphatidyl-1D-myo-inositol is used to produce 1-phosphatidyl-1D-myo-inositol 3-phosphate, 1-phosphatidyl-1D-myo-inositol 4-phosphate.
- ADP is used to produce 1-phosphatidyl-1D-myo-inositol 4,5-bisphosphate, 1D-myo-inositol 3,4,5,6-tetrakisphosphate, ATP.
- 1D-myo-inositol 1,3,4,5-tetrakisphosphate is used to produce 1D-myo-inositol 1,3,4-trisphosphate, 1D-myo-inositol 1,4,5-trisphosphate, 1D-myo-inositol 1,4-bisphosphate, phosphate(3-).
- myo-inositol is used to produce alpha-D-glucuronic acid.
- 1-phosphatidyl-1D-myo-inositol 3-phosphate is used to produce 1-phosphatidyl-1D-myo-inositol 3,4,5-trisphosphate.
- 1-phosphatidyl-1D-myo-inositol 4-phosphate is used to produce 1-phosphatidyl-1D-myo-inositol 4,5-bisphosphate.
- 1D-myo-inositol 1,4-bisphosphate is used to produce 1D-myo-inositol 4-phosphate [PMID 8390685].
- Each of 1D-myo-inositol 3-phosphate, 1D-myo-inositol 4-phosphate is used to produce myo-inositol [PMID 17068342].
- 1D-myo-inositol 1,3,4-trisphosphate is used to produce 1D-myo-inositol 1,3,4,5-tetrakisphosphate, myo-inositol 1,3,4,6-tetrakisphosphate.
- 1-phosphatidyl-1D-myo-inositol 4,5-bisphosphate is used to produce 1-phosphatidyl-1D-myo-inositol 3,4,5-trisphosphate [PMID 10508235, 11406365, 12461567, 13678960, 15653324, 15734146 and 11 more]; 1-phosphatidyl-1D-myo-inositol 4-phosphate.
- 1D-myo-inositol 3,4-bisphosphate is used to produce 1D-myo-inositol 3-phosphate [PMID 7608176, 9295334].
- D-glucopyranose 6-phosphate is used to produce 1D-myo-inositol 3-phosphate [PMID 15024000].
- Each of AMBRA1, BECN1 controls production of 1-phosphatidyl-1D-myo-inositol 3-phosphate.
- Each of FIG4, PIKFYVE, VAC14 controls production of 1-phosphatidyl-1D-myo-inositol 4,5-bisphosphate.
- IMPA1 controls production of myo-inositol [PMID 1377913, 2906139, 9322233, 17068342].
- INPP1 controls production of 1D-myo-inositol 4-phosphate [PMID 8390685].
- INPP4A controls production of 1D-myo-inositol 3-phosphate [PMID 7608176, 9295334].
- INPP5J controls production of 1D-myo-inositol 1,4-bisphosphate [PMID 1718960, 7721860, 7761412, 8006039, 9430698, 10593988 and 1 more]; 1D-myo-inositol 1,3,4-trisphosphate.
- IPMK controls production of 1D-myo-inositol 1,4,5,6-tetrakisphosphate, ADP; myo-inositol 1,3,4,5,6-pentakisphosphate [PMID 12223481, 16293229].
- IPPK controls production of myo-inositol hexakisphosphate.
- ISYNA1 controls production of 1D-myo-inositol 3-phosphate [PMID 15024000].
- ITPK1 controls production of 1D-myo-inositol 1,3,4,5-tetrakisphosphate, 1D-myo-inositol 3,4,5,6-tetrakisphosphate, ATP, myo-inositol 1,3,4,6-tetrakisphosphate.
- ITPKA controls production of 1D-myo-inositol 1,3,4,5-tetrakisphosphate.
- MINPP1 controls production of 1D-myo-inositol 1,4,5-trisphosphate, phosphate(3-).
- MIOX controls production of alpha-D-glucuronic acid.
- PI4KA controls production of 1-phosphatidyl-1D-myo-inositol 4-phosphate [PMID 9148941, 9405935, 10101268, 10559940, 11279162, 11923287 and 1 more].
- Each of PIK3C3, PIK3R4 controls production of 1-phosphatidyl-1D-myo-inositol 3-phosphate [PMID 7628435].
- PIK3CA controls production of ATP; 1-phosphatidyl-1D-myo-inositol 3,4,5-trisphosphate [PMID 10508235, 10551845, 11406365, 12461567, 13678960, 15653324 and 7 more]; 1-phosphatidyl-1D-myo-inositol 4,5-bisphosphate [PMID 15653324, 15734146, 16307172, 17373657, 17641274, 18226095 and 1 more].
- PLCD3 controls production of 1,2-diacyl-sn-glycerol [PMID 1333955, 1644792, 2550068, 2841328, 7890667, 8407970 and 12 more]; 1-phosphatidyl-1D-myo-inositol 4,5-bisphosphate.
- PTPMT1 controls production of 1-phosphatidyl-1D-myo-inositol 4-phosphate.
- water reacts with 1D-myo-inositol 1,3,4,5-tetrakisphosphate.
- ATP reacts with 1D-myo-inositol 1,4,5,6-tetrakisphosphate.
- Each of myo-inositol 1,3,4,5,6-pentakisphosphate, 1-phosphatidyl-1D-myo-inositol 3,4,5-trisphosphate reacts with ADP.
- Found in complexes with one another: AMBRA1, BECN1, PIK3C3, PIK3R4 [PMID 7628435, 14681455, 16467569, 16799551].
- Found in complexes with one another: FIG4, PIKFYVE, VAC14 [PMID 18950639, 26405034].

Genes (22): AMBRA1, BECN1, FIG4, IMPA1, INPP1, INPP4A, INPP5J, IPMK, IPPK, ISYNA1, ITPK1, ITPKA, MINPP1, MIOX, PI4KA, PIK3C3, PIK3CA, PIK3R4, PIKFYVE, PLCD3, PTPMT1, VAC14
Small molecules (25): 1,2-diacyl-sn-glycerol; 1-phosphatidyl-1D-myo-inositol; 1-phosphatidyl-1D-myo-inositol 3,4,5-trisphosphate; 1-phosphatidyl-1D-myo-inositol 3-phosphate; 1-phosphatidyl-1D-myo-inositol 4,5-bisphosphate; 1-phosphatidyl-1D-myo-inositol 4-phosphate; 1D-myo-inositol 1,3,4,5-tetrakisphosphate; 1D-myo-inositol 1,3,4-trisphosphate; 1D-myo-inositol 1,4,5,6-tetrakisphosphate; 1D-myo-inositol 1,4,5-trisphosphate; 1D-myo-inositol 1,4-bisphosphate; 1D-myo-inositol 3,4,5,6-tetrakisphosphate; 1D-myo-inositol 3,4-bisphosphate; 1D-myo-inositol 3-phosphate; 1D-myo-inositol 4-phosphate; ADP; ATP; D-glucopyranose 6-phosphate; alpha-D-glucuronic acid; myo-inositol; myo-inositol 1,3,4,5,6-pentakisphosphate; myo-inositol 1,3,4,6-tetrakisphosphate; myo-inositol hexakisphosphate; phosphate(3-); water

Pathway: Inositol Metabolism